perfluoro-n-nonanoic acid
Rattus norvegicus, Comparative Toxicogenomics Database, MeSH C101816

Perfluoro-n-nonanoic acid results in increased expression of mRNA:
- Apoa4, Fdft1, Hadha, Hadhb, Hhex, Pax8 (PMID 22071372)
- Acot1, Acot2, Cpt1a, Srebf1 (PMID 22648072)
- Amh, Shbg, Vim, Wt1 (PMID 20580666)
- Bax, Fas (PMID 19646514)
- G6pc1, Slc2a2 (PMID 22387981)
- Ppara, Pparg (PMID 19196829)

Perfluoro-n-nonanoic acid results in decreased expression of protein:
- Bcl2, Casp3, Casp8, Ifng, Il10 (PMID 19878704)
- Apoe, Nr1h3 (PMID 26056853)
- Inhbb, Tf (PMID 20580666)
- Slco4c1 (PMID 25588985)

Perfluoro-n-nonanoic acid results in increased expression of protein:
- Il6, Tnf, Tnfrsf1a (PMID 19878704)
- Amh, Wt1 (PMID 20580666)
- Il1b (PMID 22648072)

Perfluoro-n-nonanoic acid results in decreased expression of mRNA:
- Fshr, Inhbb, Tf (PMID 20580666)
- Gck, Pik3ca (PMID 22387981)
- Bcl2 (PMID 19196829)

Perfluoro-n-nonanoic acid results in increased activity of protein:
- Fasn, G6pd, Gpt (PMID 26056853)
- Casp8 (PMID 19646514)

Perfluoro-n-nonanoic acid results in decreased expression of protein modified form:
- Akt1, Irs1, Pdk1 (PMID 22387981)

Perfluoro-n-nonanoic acid results in increased secretion of protein:
- Il1b, Tnf (PMID 22648072)
- Il4 (PMID 19196829)

Perfluoro-n-nonanoic acid results in decreased activity of protein:
- Lipc (PMID 26056853)
- Srd5a1 (PMID 38574835)

Perfluoro-n-nonanoic acid results in decreased cleavage of protein:
- Casp3 (PMID 19878704)

Perfluoro-n-nonanoic acid results in increased expression of protein modified form:
- Gsk3b (PMID 22387981)

Perfluoro-n-nonanoic acid results in decreased secretion of protein:
- Il2 (PMID 19196829)

Perfluoro-n-nonanoic acid affects the expression of protein:
- Il6 (PMID 22648072)

Perfluoro-n-nonanoic acid affects the expression of mRNA:
- Mapk14 (PMID 19196829)

Interactions in context:
- gadolinium chloride promotes the reaction [perfluoro-n-nonanoic acid results in increased expression of ACOT1 mRNA] (PMID 22648072)
- IL1B protein inhibits the reaction [perfluoro-n-nonanoic acid results in increased expression of ACOT1 mRNA] (PMID 22648072)
- prolinedithiocarbamate inhibits the reaction [IL1B protein inhibits the reaction [perfluoro-n-nonanoic acid results in increased expression of ACOT1 mRNA]] (PMID 22648072)
- prolinedithiocarbamate inhibits the reaction [TNF protein inhibits the reaction [perfluoro-n-nonanoic acid results in increased expression of ACOT1 mRNA]] (PMID 22648072)
- TNF protein inhibits the reaction [perfluoro-n-nonanoic acid results in increased expression of ACOT1 mRNA] (PMID 22648072)
- IL1B protein inhibits the reaction [perfluoro-n-nonanoic acid results in increased expression of ACOT2 mRNA] (PMID 22648072)
- prolinedithiocarbamate inhibits the reaction [IL1B protein inhibits the reaction [perfluoro-n-nonanoic acid results in increased expression of ACOT2 mRNA]] (PMID 22648072)
- prolinedithiocarbamate inhibits the reaction [TNF protein inhibits the reaction [perfluoro-n-nonanoic acid results in increased expression of ACOT2 mRNA]] (PMID 22648072)
- TNF protein inhibits the reaction [perfluoro-n-nonanoic acid results in increased expression of ACOT2 mRNA] (PMID 22648072)
- [[Phytochemicals co-treated with Environmental Pollutants co-treated with Food Preservatives co-treated with Plasticizers co-treated with Sunscreening Agents co-treated with Insecticides co-treated with Fungicides, Industrial co-treated with Herbicides] affects the susceptibility to perfluoro-n-nonanoic acid] which results in decreased expression of BDNF protein (PMID 25588985)
- gadolinium chloride promotes the reaction [perfluoro-n-nonanoic acid results in increased expression of CPT1A mRNA] (PMID 22648072)
- IL1B protein inhibits the reaction [perfluoro-n-nonanoic acid results in increased expression of CPT1A mRNA] (PMID 22648072)
- prolinedithiocarbamate inhibits the reaction [IL1B protein inhibits the reaction [perfluoro-n-nonanoic acid results in increased expression of CPT1A mRNA]] (PMID 22648072)
- prolinedithiocarbamate inhibits the reaction [TNF protein inhibits the reaction [perfluoro-n-nonanoic acid results in increased expression of CPT1A mRNA]] (PMID 22648072)
- TNF protein inhibits the reaction [perfluoro-n-nonanoic acid results in increased expression of CPT1A mRNA] (PMID 22648072)
- [perfluoro-n-nonanoic acid co-treated with [Phytochemicals co-treated with Environmental Pollutants co-treated with Food Preservatives co-treated with Plasticizers co-treated with Sunscreening Agents co-treated with Insecticides co-treated with Fungicides, Industrial co-treated with Herbicides]] results in increased expression of CYP19A1 mRNA (PMID 25588985)
- [perfluoro-n-nonanoic acid co-treated with [Phytochemicals co-treated with Environmental Pollutants co-treated with Food Preservatives co-treated with Plasticizers co-treated with Sunscreening Agents co-treated with Insecticides co-treated with Fungicides, Industrial co-treated with Herbicides]] results in decreased expression of FSHB protein (PMID 25588985)
- [perfluoro-n-nonanoic acid co-treated with [Phytochemicals co-treated with Environmental Pollutants co-treated with Food Preservatives co-treated with Plasticizers co-treated with Sunscreening Agents co-treated with Insecticides co-treated with Fungicides, Industrial co-treated with Herbicides]] results in decreased expression of HSD11B1 mRNA (PMID 25588985)
- [perfluoro-n-nonanoic acid co-treated with [Phytochemicals co-treated with Environmental Pollutants co-treated with Food Preservatives co-treated with Plasticizers co-treated with Sunscreening Agents co-treated with Insecticides co-treated with Fungicides, Industrial co-treated with Herbicides]] results in decreased expression of HSD17B3 mRNA (PMID 25588985)
- gadolinium chloride inhibits the reaction [perfluoro-n-nonanoic acid results in decreased expression of IL10 protein] (PMID 22648072)
- gadolinium chloride inhibits the reaction [perfluoro-n-nonanoic acid results in increased expression of IL1B protein] (PMID 22648072)
- IL1B protein inhibits the reaction [perfluoro-n-nonanoic acid results in increased expression of PPARA mRNA] (PMID 22648072)
- prolinedithiocarbamate inhibits the reaction [IL1B protein inhibits the reaction [perfluoro-n-nonanoic acid results in increased expression of PPARA mRNA]] (PMID 22648072)
- [perfluoro-n-nonanoic acid co-treated with [Phytochemicals co-treated with Environmental Pollutants co-treated with Food Preservatives co-treated with Plasticizers co-treated with Sunscreening Agents co-treated with Insecticides co-treated with Fungicides, Industrial co-treated with Herbicides]] results in decreased expression of LHB protein (PMID 25588985)
- [[Phytochemicals co-treated with Environmental Pollutants co-treated with Food Preservatives co-treated with Plasticizers co-treated with Sunscreening Agents co-treated with Insecticides co-treated with Fungicides, Industrial co-treated with Herbicides] affects the susceptibility to perfluoro-n-nonanoic acid] which results in decreased expression of POMC protein modified form (PMID 25588985)
- gadolinium chloride promotes the reaction [perfluoro-n-nonanoic acid results in increased expression of PPARA mRNA] (PMID 22648072)
- prolinedithiocarbamate inhibits the reaction [TNF protein inhibits the reaction [perfluoro-n-nonanoic acid results in increased expression of PPARA mRNA]] (PMID 22648072)
- TNF protein inhibits the reaction [perfluoro-n-nonanoic acid results in increased expression of PPARA mRNA] (PMID 22648072)
- [[Phytochemicals co-treated with Environmental Pollutants co-treated with Food Preservatives co-treated with Plasticizers co-treated with Sunscreening Agents co-treated with Insecticides co-treated with Fungicides, Industrial co-treated with Herbicides] affects the susceptibility to perfluoro-n-nonanoic acid] which results in decreased expression of PRL protein (PMID 25588985)
- [perfluoro-n-nonanoic acid co-treated with [Phytochemicals co-treated with Environmental Pollutants co-treated with Food Preservatives co-treated with Plasticizers co-treated with Sunscreening Agents co-treated with Insecticides co-treated with Fungicides, Industrial co-treated with Herbicides]] results in increased expression of SLC22A6 protein (PMID 25588985)
- perfluoro-n-nonanoic acid inhibits the reaction [SLCO1A1 protein results in increased uptake of estrone sulfate] (PMID 19616083)
- [Phytochemicals co-treated with Environmental Pollutants co-treated with Food Preservatives co-treated with Plasticizers co-treated with Sunscreening Agents co-treated with Insecticides co-treated with Fungicides, Industrial co-treated with Herbicides] inhibits the reaction [perfluoro-n-nonanoic acid results in decreased expression of SLCO4C1 protein] (PMID 25588985)
- gadolinium chloride inhibits the reaction [perfluoro-n-nonanoic acid results in increased expression of TNF protein] (PMID 22648072)

Effects on cell and tissue processes:
- perfluoro-n-nonanoic acid results in increased acyl-CoA oxidase activity, in Liver, Peroxisomes (PMID 8831811)
- Dizocilpine Maleate promotes the reaction [perfluoro-n-nonanoic acid results in decreased cell growth], in Cerebellum, Neurons, Cells, Cultured (PMID 30144469)
- perfluoro-n-nonanoic acid results in decreased cell growth, in Cerebellum, Neurons, Cells, Cultured (PMID 30144469)
- perfluoro-n-nonanoic acid inhibits the reaction [Triiodothyronine results in increased cell population proliferation], in Pituitary Gland, Cell Line (PMID 23539207)
- perfluoro-n-nonanoic acid results in decreased cell population proliferation, in Pituitary Gland, Cell Line (PMID 23539207)
- perfluoro-n-nonanoic acid affects cholesterol homeostasis, in Liver (PMID 26056853)
- perfluoro-n-nonanoic acid results in increased negative regulation of cholesterol metabolic process, in Liver (PMID 26056853)
- perfluoro-n-nonanoic acid results in increased negative regulation of triglyceride metabolic process, in Liver (PMID 26056853)
- perfluoro-n-nonanoic acid affects regulation of blood pressure, in Tail (PMID 24218149)
- perfluoro-n-nonanoic acid affects triglyceride homeostasis, in Liver (PMID 26056853)
